Regulator: MGA2
Organism: Saccharomyces cerevisiae S288C
Source: Saccharomyces Genome Database
Regulator gene: YIR033W, Mga2p

Activated targets (2):
- OLE1 (YGL055W), stearoyl-CoA 9-desaturase: cellular response to iron ion starvation
- MGA2 (YIR033W), Mga2p: cellular response to cold; cellular response to fatty acid; cellular response to hypoxia; cellular response to iron ion starvation
